Candidate Homo sapiens genes, from OCR of the figure and alias matching: MTAP, GNMT, HLA-DRB1, BHMT, PEMT, NNMT

Caption: One-carbon metabolism is encompassed of a complex metabolic network centered by the folate and methionine cycles. Serine and glycine provide one-carbon unit to the folate cycle. The folate cycle is coupled with the methionine (Met) cycle for Met regeneration catalyzed by methionine synthase (MS). Met can also be regenerated through betaine-homocysteine (Hcy) methyltransferase (BHMT), using betaine as the one-carbon donor. Met provides the essential substrate for MAT (methionine S-adenosyltransferase)s, generating S-adenosylmethionine (SAM). SAM methylates a wide range of substrates DNA, RNA, lipids and proteins including histones, and generating S-adenosylhomocystine (SAH). SAH is catalyzed by SAH hydrolase to Hcy. One-carbon metabolism also interacts with the transsulfuration pathway and the methionine salvage pathway that is coupled with the polyamine synthesis. In the transsulfuration pathway, serine is required to divert Hcy for synthesis of cystathionine, and cystathionine is then catabolized into cysteine, the limiting factor for glutathione (GSH) production. Cysteine also provides substrate for the production of taurine and hydrogen sulfide (H2S). In the Met salvage pathway, SAM is decarboxylated to provide the supplaminopropyl groups to putrescine, supporting the polyamine synthesis. The byproduct 5′-methylthioadenosine (MTA) is salvaged back for SAM generation, with the initial step is catalyzed by MTA phosphorylase (MTAP). Other abbreviations: DNMT, DNA methyltransferase, HMT, histone methyltransferase, GNMT, glycine N-methyltransferase, PEMT, phosphatidylethanolamine N-methyltransferase, NNMT, nicotinamide N-methyltransferase.
Paper: Metabolic interactions with cancer epigenetics. Xia Gao, et al. Mol Aspects Med. ;54:50-57. PMC5344790, F1
Pathway figure: Metabolic interactions with cancer epigenetics
